nitroarene dioxygenase
Rhea reaction RHEA:57768

Enzyme classification: EC 1.14.12.23, nitroarene dioxygenase
Equation: 2-nitrotoluene + NADH + O2 = 3-methylcatechol + nitrite + NAD(+)
Left side:
- 2-nitrotoluene: CHEBI:33098; formula C7H7NO2, charge 0; SMILES Cc1ccccc1[N+](=O)[O-]
- NADH [NADH(2−)]: CHEBI:57945; formula C21H27N7O14P2, charge -2; SMILES NC(=O)C1=CN([C@@H]2O[C@H](COP(=O)([O-])OP(=O)([O-])OC[C@H]3O[C@@H](n4cnc5c(N)ncnc54)[C@H](O)[C@@H]3O)[C@@H](O)[C@H]2O)C=CC1
- O2 [dioxygen]: CHEBI:15379; formula O2, charge 0; SMILES O=O
Right side:
- 3-methylcatechol: CHEBI:18404; formula C7H8O2, charge 0; SMILES Cc1cccc(O)c1O
- nitrite: CHEBI:16301; formula NO2, charge -1; SMILES O=N[O-]
- NAD(+) [NAD(1−)]: CHEBI:57540; formula C21H26N7O14P2, charge -1; SMILES NC(=O)c1ccc[n+]([C@@H]2O[C@H](COP(=O)([O-])OP(=O)([O-])OC[C@H]3O[C@@H](n4cnc5c(N)ncnc54)[C@H](O)[C@@H]3O)[C@@H](O)[C@H]2O)c1
Reaction SMILES (left to right): CC1=C([N+](=O)[O-])C=CC=C1.NC(=O)C1=CN([C@@H]2O[C@H](COP(=O)([O-])OP(=O)([O-])OC[C@H]3O[C@@H](N4C=NC5=C4N=CN=C5N)[C@H](O)[C@@H]3O)[C@@H](O)[C@H]2O)C=CC1.O=O>>CC1=C(O)C(O)=CC=C1.O=N[O-].NC(=O)C1=CC=C[N+]([C@@H]2O[C@H](COP(=O)([O-])OP(=O)([O-])OC[C@H]3O[C@@H](N4C=NC5=C4N=CN=C5N)[C@H](O)[C@@H]3O)[C@@H](O)[C@H]2O)=C1
Status: approved, chemically balanced.
Cross-references: MetaCyc RXN-8819

Literature: PMID:11823201
